L-fucose degradation in Streptococcus pneumoniae (strain ATCC BAA-255 / R6)

Class: Carbohydrate degradation

Sub-pathway: L-lactaldehyde and glycerone phosphate from L-fucose
Step 1 of 3: L-fucose isomerase, gene fucI (spr1964), UniProt Q8DN24, EC 5.3.1.25
  L-fucose = L-fuculose [RHEA:17233]
  Cofactors: Mn(2+)
  Location: Cytoplasm
  Function: Converts the aldose L-fucose into the corresponding ketose L-fuculose.
  Evidence for the pathway: by sequence model
